Relations of Homo sapiens UQCC1 in Comparative Toxicogenomics Database, through Pathway Commons
Pathway Commons computed the links between genes from records about chemicals. Many just mean that two genes share a chemical or a treatment in the cited papers.

UQCC1 has its expression controlled by NOG [PMID 27188386].
UQCC1 is affected by 2-methylcholine [PMID 21179406]; Copper [PMID 20971185]; N(alpha)-methyl-L-tryptophan [PMID 31054353]; Resveratrol [PMID 23557933]; acrolein [PMID 32845096]; aflatoxin B1 [PMID 19770486, 27153756]; aristolochic acid A [PMID 33212167]; avobenzone [PMID 31016361]; bisphenol F [PMID 34186270]; cyclosporin A [PMID 25562108]; dorsomorphin [PMID 27188386]; doxorubicin [PMID 29803840]; gallic acid [PMID 34408198]; ivermectin [PMID 32959892]; ozone [PMID 32845096, 35430440]; paracetamol [PMID 21420995]; perfluorooctanoic acid [PMID 26879310]; quercetin [PMID 21632981]; temozolomide [PMID 31758290]; urethane [PMID 28818685]; valproic acid [PMID 23179753, 24383497, 25979313, 26272509, 27188386].